PRMT1 (protein arginine methyltransferase 1)
Signalling relations curated in SPIKE. Organism: Homo sapiens.

Upstream: ATM regulates (effect not stated) PRMT1 by phosphorylation
Downstream: PRMT1 activates (+) MRE11 by methylation [Boisvert 2005, PMID 15741314]
Interacts with: HNRNPU (IP) [PMID 16713569]; FUS (IP) [PMID 16169070, 16713569]; S100A8 (IP) [PMID 16169070, 16713569]; RPS23 (IP) [PMID 16713569]; AR [PMID 11050077]; HLA-B (IP) [PMID 17353931]; BTG2 (IP) [PMID 16713569]; HLA-C (Y2H) [PMID 17145710]; IGSF21 (Y2H) [PMID 16169070, 17145710]; PSPH (Y2H) [PMID 17145710]; IDH3B (Y2H) [PMID 17145710]; NCOA2 (IP) [PMID 16713569]; NRIP1 (IP) [PMID 17053781]; ARPC3 (IP) [PMID 16169070, 16713569]; ZNRD2 (Y2H) [PMID 17145710, 17353931]; IFNAR1 (IP) [PMID 16713569]; CTDP1 (IP) [PMID 15670829]; HMGA2 (Y2H) [PMID 17145710]; HNRNPK (IP) [PMID 16713569, 19101556]; HNRNPR (IP) [PMID 16169070, 16713569]; QKI (IP) [PMID 16713569]; COIL (IP) [PMID 16713569]; NCOA3 (IP) [PMID 16713569]; TRAF6 (Y2H) [PMID 17145710, 17353931]; TP53 (IP) [PMID 16713569]
Interacts with: HABP4 (IP) [PMID 16713569]; KHDRBS1 (IP) [PMID 10748127, 16713569]; TMBIM4 (Y2H) [PMID 17145710, 17353931]; YLPM1 (Y2H) [PMID 17145710]; MED31 (Y2H) [PMID 17145710]; DHX9 (IP) [PMID 15084609, 16713569]; SNRNP70 (IP) [PMID 16713569]; NCOA1 (IP) [PMID 16713569]; WDR33 (IP) [PMID 16169070, 16713569]; RIF1 (Y2H) [PMID 17145710]; NOL4 (Y2H) [PMID 16169070, 17145710]; TNIK (Y2H) [PMID 17145710]; SUPT5H (IP) [PMID 16713569]; TIMM13 (IP) [PMID 16713569]; CSNK2B (IP) [PMID 16713569]; FOXO3 [PMID 18951090]; ILF3 (Y2H) [PMID 10749851, 17145710]; FTSJ1 (Y2H) [PMID 17145710, 17353931]; TNFRSF14 (Y2H) [PMID 17145710, 17353931]; EIF1B (Y2H) [PMID 17145710]; PRMT1 (Y2H) [PMID 16169070]; PRMT1 (Y2H) [PMID 16169070]; CIRBP (IP) [PMID 16713569]; LRIF1 (Y2H) [PMID 16169070]; FBL (IP) [PMID 16713569]
Interacts with: KHDRBS3 (IP) [PMID 16713569]